6-deoxy-6-sulfo-D-galactonolactonase
KEGG ortholog K28721
Symbol: sfcD
EC: 3.1.1.125

Reactions catalysed:
6-Deoxy-6-sulfo-D-galactono-1,5-lactone + H2O <=> 6-Deoxy-6-sulfo-D-galactonate (R13620)

Pathways:
Sulfoquinovose metabolism (map00566)
